Pathway: L-leucine biosynthesis
Organism: Bradyrhizobium sp. (strain BTAi1 / ATCC BAA-1182)

Class: Amino-acid biosynthesis

Sub-pathway: L-leucine from 3-methyl-2-oxobutanoate
Step 1 of 4: 2-isopropylmalate synthase, gene leuA (BBta_6044), UniProt A5EP79, EC 2.3.3.13
  3-methyl-2-oxobutanoate + acetyl-CoA + H2O = (2S)-2-isopropylmalate + CoA + H(+) [RHEA:21524]
  Cofactors: Mn(2+)
  Location: Cytoplasm
  Evidence for the pathway: by sequence model
Step 2 of 4: 3-isopropylmalate dehydratase small subunit, gene leuD (BBta_0351), UniProt A5E8Z8, EC 4.2.1.33
  (2R,3S)-3-isopropylmalate = (2S)-2-isopropylmalate [RHEA:32287]
  Function: Catalyzes the isomerization between 2-isopropylmalate and 3-isopropylmalate, via the formation of 2-isopropylmaleate.
  Evidence for the pathway: by sequence model
